ITGA4-ITGB1-CD53 complex

Organism: Homo sapiens

Subunits:
Leukocyte surface antigen CD53 (CD53, UniProt P19397). Required for efficient formation of myofibers in regenerating muscle at the level of cell fusion. May be involved in growth regulation in hematopoietic cells (By similarity).
Integrin alpha-4 (ITGA4, UniProt P13612). Integrins alpha-4/beta-1 (VLA-4) and alpha-4/beta-7 are receptors for fibronectin. They recognize one or more domains within the alternatively spliced CS-1 and CS-5 regions of fibronectin. They are also receptors for VCAM1. Integrin alpha-4/beta-1 recognizes the sequence Q-I-D-S in VCAM1. Integrin alpha-4/beta-7 is also a receptor for MADCAM1. It recognizes the sequence L-D-T in MADCAM1. On activated endothelial cells integrin VLA-4 triggers homotypic aggregation for most VLA-4-positive leukocyte cell lines. It may also participate in cytolytic T-cell interactions with target cells.
Integrin beta-1 (ITGB1, UniProt P05556)